HCMV regulates the canonical Wnt/Beta-catenin signaling pathway
Hearing Loss Caused by HCMV Infection through Regulating the Wnt and Notch Signaling Pathways. Sheng-Nan Huang, et al. Viruses. 2021 Apr;13(4):623. PMC8067389, F2

HCMV regulates the canonical Wnt/β-catenin signaling pathway. When Wnt pathway is off (Wnt receptor complex is not bound by a ligand), β-catenin is degraded through proteasome by the β-catenin destruction complex; the transcription of Wnt target genes is inhibited in the nucleus. When Wnt signal pathway is on and activated by binding Wnt ligand with the Frizzled receptor, the receptor recruits Dvl as a docking platform for components of β-catenin destruction complex, which promotes LRP5/6 phosphorylation and frees β-catenin. The freed β-catenin translocates to the nucleus where it interacts with TCF/LEF transcription factor to drive downstream target gene expression. HCMV regulates Wnt signaling pathway by the following routes: (1) HCMV US28 inhibits GSK3 activity via ROCK pathway and induces β-catenin translocation into the nucleus for Wnt target gene expression. (2) HCMV decreases poly-ADP-ribosylation activity of Tankyrase which stabilizes Axin and suppresses Wnt pathway. (3) HCMV induces β-catenin degradation and attenuates Wnt target gene expression.

Candidate Homo sapiens genes, from OCR of the figure and alias matching: CDH1, CTNNB1, APC
